Signaling pathway of platelet-promoting tumor metastasis
Platelet transfusion for cancer secondary thrombocytopenia: Platelet and cancer cell interaction. Juan Wang, et al. Transl Oncol. 2021 Apr;14(4):101022. PMC7868729, Fig. 5

Candidate Homo sapiens genes, from OCR of the figure and alias matching: TGFB1, TGFB2, TGFB3, VEGFD, VEGFB, PGF, VEGFA, VEGFC, SMAD1, SMAD2, SMAD5, SMAD6, SMAD9, SMAD3, SMAD4, SMAD7, HMGB1, PTGER1, PTGER3, PARPBP, WDTC1
